Interleukin-3 precursor (gene IL3, UniProt P08700, HMDBP02287, locus 5q31.1); also called Hematopoietic growth factor, IL-3, MCGF, Mast-cell growth factor, Multipotential colony-stimulating factor, P-cell-stimulating factor

Organism: Homo sapiens
Type: enzyme
Location: Secreted
Specific function: This CSF induces granulocytes, macrophages, mast cells, stem cells, erythroid cells, eosinophils and megakaryocytes
Domains: IL3 (PF02059)

Associated metabolites:
Amlexanox (PMID 1701989, 1378042)

Pathways:
Fc Epsilon Receptor I Signaling in Mast Cells (SMP00358)

Gene Ontology:
Component: extracellular region
Function: cytokine activity; growth factor activity; hematopoietin/interferon-class (d200-domain) cytokine receptor binding; interleukin-3 receptor binding; signal transducer activity; receptor binding
Process: response to biotic stimulus; defense response; response to stimulus; immune response

References:
PMID 3497843, PMID 3127463, PMID 3489530, PMID 2544122, PMID 8676386